# RTCB
Organism: Homo sapiens
Identifier: Q9Y3I0
Protein name: RNA-splicing ligase RTCB

Regulation collected from pathway and interaction resources:
YY1 (Transcriptional repressor protein YY1) induces transcription of RTCB [ExTRI, NTNU.Curated; PMID 21977911]
Binding partners, no direction known: RTRAF [HINT, IntAct; PMID 30833792, 35271311, 24608264]

Intercellular roles and location: intracellular